POP7
Organism: Homo sapiens

Complexes listed under this subunit:
- POP7 x2, RPP25 x2 [PDB, hu.MAP2; PDB:6cwx, PDB:6lt7]